Working model of IRE1-XBP1 signaling pathway during coronavirus infection, using IBV as an example
Coronavirus infection, ER stress, apoptosis and innate immunity. To S. Fung, et al. Front Microbiol. 2014;5:296. PMC4060729, F4

Working model of IRE1-XBP1 signaling pathway during coronavirus infection, using IBV as an example. IRE1 mediates XBP1 splicing, which up-regulates UPR target genes to restore ER stress, and the spliced XBP1 may also modulate the IFN and cytokine secretion. IRE1 activation modulates the phosphorylation of Akt and JNK, thus affecting IBV-induced apoptosis. IRE1 is also responsible for basal activity of IKK, which phosphorylates IκBα to remove its inhibition on NF-κB, thus facilitating the production of type I IFN and pro-inflammatory cytokines. Pointed arrows indicate activation, and blunt-ended lines indicate inhibition. The question mark indicates hypothetical mechanism.
